# Glutamate (made or released through SLC17A8+GLS)
Organism: Homo sapiens

Receptors in cell-cell communication lists:
GRIA1 (Glutamate receptor 1): listed by CellPhoneDB v5; Signaling by Glutamate; ligand-receptor
GRIA2 (Glutamate receptor 2): listed by CellPhoneDB v5; Signaling by Glutamate; ligand-receptor
GRIA3 (Glutamate receptor 3): listed by CellPhoneDB v5; Signaling by Glutamate; ligand-receptor
GRIA4 (Glutamate receptor 4): listed by CellPhoneDB v5; Signaling by Glutamate; ligand-receptor
GRIK1 (Glutamate receptor ionotropic, kainate 1): listed by CellPhoneDB v5; Signaling by Glutamate; ligand-receptor
GRIK1+GRIK4: listed by CellPhoneDB v5; Signaling by Glutamate; ligand-receptor
GRIK1+GRIK5: listed by CellPhoneDB v5; Signaling by Glutamate; ligand-receptor
GRIK2 (Glutamate receptor ionotropic, kainate 2): listed by CellPhoneDB v5; Signaling by Glutamate; ligand-receptor
GRIK2+GRIK4: listed by CellPhoneDB v5; Signaling by Glutamate; ligand-receptor
GRIK2+GRIK5: listed by CellPhoneDB v5; Signaling by Glutamate; ligand-receptor
GRIK3 (Glutamate receptor ionotropic, kainate 3): listed by CellPhoneDB v5; Signaling by Glutamate; ligand-receptor
GRIK3+GRIK4: listed by CellPhoneDB v5; Signaling by Glutamate; ligand-receptor
GRIK3+GRIK5: listed by CellPhoneDB v5; Signaling by Glutamate; ligand-receptor
GRIN1+GRIN2A: listed by CellPhoneDB v5; Signaling by Glutamate; ligand-receptor
GRIN1+GRIN2B: listed by CellPhoneDB v5; Signaling by Glutamate; ligand-receptor
GRIN1+GRIN2C: listed by CellPhoneDB v5; Signaling by Glutamate; ligand-receptor
GRIN1+GRIN2D: listed by CellPhoneDB v5; Signaling by Glutamate; ligand-receptor
GRM1 (Metabotropic glutamate receptor 1): listed by CellPhoneDB v5; Signaling by Glutamate; ligand-receptor
GRM2 (Metabotropic glutamate receptor 2): listed by CellPhoneDB v5; Signaling by Glutamate; ligand-receptor
GRM3 (Metabotropic glutamate receptor 3): listed by CellPhoneDB v5; Signaling by Glutamate; ligand-receptor
GRM4 (Metabotropic glutamate receptor 4): listed by CellPhoneDB v5; Signaling by Glutamate; ligand-receptor
GRM5 (Metabotropic glutamate receptor 5): listed by CellPhoneDB v5; Signaling by Glutamate; ligand-receptor
GRM6 (Metabotropic glutamate receptor 6): listed by CellPhoneDB v5; Signaling by Glutamate; ligand-receptor
GRM7 (Metabotropic glutamate receptor 7): listed by CellPhoneDB v5; Signaling by Glutamate; ligand-receptor
GRM8 (Metabotropic glutamate receptor 8): listed by CellPhoneDB v5; Signaling by Glutamate; ligand-receptor